SEED subsystem: Glutathione: Redox cycle

Functional roles, each with the reactions it catalyses.

Glutathione reductase (EC 1.8.1.7)
  rxn00086: NADP + 2 GSH <=> NADPH + H+ + Oxidized glutathione
Glutathione peroxidase (EC 1.11.1.9)
  rxn00205: H2O2 + 2 GSH => 2 H2O + Oxidized glutathione
Ribonucleotide reductase of class Ib (aerobic), alpha subunit (EC 1.17.4.1)
  rxn05231: ADP + trdrd <=> H2O + dADP + trdox
  rxn05233: GDP + trdrd <=> H2O + dGDP + trdox
  rxn06075: H2O + dUDP + trdox <=> UDP + trdrd
  rxn06076: H2O + dCDP + trdox <=> CDP + trdrd

Class: Stress Response > Oxidative stress